Organism: Homo sapiens

Regulation collected from pathway and interaction resources:
[this gene product] ([this gene product]) acts on [this gene product] [CellChatDB; PMID 32694982, 35253643]
PCDHA10 (Protocadherin alpha-10) activates [this gene product] [SIGNOR; PMID 16697637]
PCDHA2 (Protocadherin alpha-2) activates [this gene product] [SIGNOR; PMID 16697637]
AR (Androgen receptor) regulates transcription of [this gene product] [HTRIdb; PMID 20610535]

Intercellular roles and location: adhesion, cell adhesion, cell surface, cell surface ligand, intracellular, plasma membrane, plasma membrane transmembrane, receptor, transmembrane

Target: PCDHGC3
Identifier: Q9UN70
Protein name: Protocadherin gamma-C3